A biochemical reaction

## Equation
Hydroperoxyicosatetraenoate <=> Oxoicosatetraenoate + H2O

## Compounds
- H2O (C00001, H2O)
- Hydroperoxyicosatetraenoate (C20832)
- Oxoicosatetraenoate (C20833)

This reaction is hydroperoxyicosatetraenoate hydro-lyase (oxoicosatetraenoate-forming).
KEGG reaction R10761

## Enzymes
- hydroperoxy icosatetraenoate dehydratase (EC 4.2.1.152)

## Orthologs
- hydroperoxy icosatetraenoate dehydratase/isomerase (ALOXE3, K18684): human ALOXE3

## Comment
- general reaction

## Cross-references
- RHEA: 55559
